Progesterone
Mesocricetus auratus, Comparative Toxicogenomics Database, MeSH D011374

Progesterone results in increased expression of protein:
- NGF, NTRK1 (PMID 16436532)

Effects on cell and tissue processes:
- [lipopolysaccharide, E coli O55-B5 affects progesterone metabolic process] which results in decreased abundance of Progesterone, in Serum (PMID 35878799)
- Melatonin inhibits the reaction [[lipopolysaccharide, E coli O55-B5 affects progesterone metabolic process] which results in decreased abundance of Progesterone], in Serum (PMID 35878799)
